One subsystem of Koduru2022 - Lactobacillus fermentum ATCC 14931 (BioModels MODEL2210190004), a genome-scale metabolic model of Limosilactobacillus fermentum ATCC 14931: 3 reactions and 2 genes.

1. 4-carboxymuconolactone decarboxylase, EC 4.1.1.44
   2-Carboxy-2,5-dihydro-5-oxofuran-2-acetate → 5-Oxo-4,5-dihydrofuran-2-acetate + CO2 + H+  (cytoplasm)
   Genes: COBRAProtein41

2. 3-carboxy-cis,cis-muconate cycloisomerase, EC 5.5.1.2
   3-Carboxy-cis,cis-muconate + H+ ⇌ 4-Carboxymuconolactone  (cytoplasm)
   Genes: COBRAProtein71

3. 4-carboxymuconolactone decarboxylase, EC 4.1.1.44
   4-Carboxymuconolactone + H+ → 5-Oxo-4,5-dihydrofuran-2-acetate + CO2  (cytoplasm)
   Genes: COBRAProtein41

Subsystem: Benzoate degradation